Pathway figure: Two main mechanisms of Fn promoting CRC proliferation
Paper: Advances in intestinal flora for the development, diagnosis and treatment of CRC. Ruiyao Hu, et al. Front Microbiol. 2025;16(NA). PMC12158951, F1
Possible Homo sapiens genes, matched automatically to the figure's text: LRP5, LRP6, APC, CTNNB1, CDH1, TLR4, MYD88, BCL9

Caption: Two main mechanisms of Fn promoting CRC proliferation. CK1, Casein Kinase 1; GSK-3, Glycogen Synthase Kinase – 3; FZD, Frizzled receptors; Dvl, Dishevelled; APC, Adenomatous polyposis coli; CBP, CREB-binding protein; TLR4, Toll-like receptor 4. (A) FadA on the surface of Fn adheres to E-cadherin on the surface of host cells, triggering the Wnt / β-catenin signaling pathway. Wnt ligands bind to Frizzled receptors and form complexes with LRP5 / 6 on the cell surface to activate signal transduction. Subsequently, Dvl is phosphorylated and activated, leading to the inactivation of GSK-3, thereby preventing the degradation of β-catenin. β-catenin accumulates and transports into the nucleus, binds to the LEF / TCF transcription factor in the nucleus, activates the expression of Wnt target genes, and promotes the proliferation of CRC cells. (B) Fn activates the host cell’s TLR4 receptor through its LPS, initiating the NF-κB signaling pathway, which leads to an increase in the levels of miR-21. The upregulation of miR-21 suppresses the expression of RASA1, thereby relieving the suppression of the RAS signaling pathway and resulting in its activation. The activated RAS signaling pathway propels the cell cycle into the S phase, promotes DNA synthesis, and enhances the proliferation of CRC cells. This figure was drawn by Figdraw
